PDPK1: pathway-derived functional interactions
Reactome functional interaction network. Organism: Homo sapiens.

- PDPK1 acts on [activation, catalysis, same complex, shared input] PRKCZ.
- PDPK1 acts on [activation, catalysis] AKT2, AKT3, CHUK, IKBKB, IKBKG, SGK1.
- PDPK1 acts on [activation] MAPK1, PRKCI, RALGDS, RPS6KB1, SMAD7, STRAP, TGFBR1, TGFBR2.
- PDPK1 acts on [catalysis, same complex, shared input] PKN2.
- PDPK1 acts on [catalysis, shared input] UBE2N, UBE2V1.
- PDPK1 acts on [catalysis] ITGA2B, ITGB3, PRKCA, PRKCB, PRKCD, RPS6KA1, RPS6KA2.
- PDPK1 acts on and is acted on by [activation, catalysis] RPS6KA3.
- PDPK1 acts on and is acted on by [catalysis, same complex, same reaction, shared input] PRKCQ.
- PDPK1 acts on and is inhibited (-) by [activation, inhibition] GAB2.
- PDPK1 is acted on by [activation, catalysis, inhibition, same complex, same reaction, shared input] AKT1.
- PDPK1 is acted on by [activation, same reaction] PIK3CA.
- PDPK1 is acted on by [activation] GNA11, GNAQ, P2RY2, PIK3R1.
- PDPK1 is acted on by [catalysis, same complex, shared input] MAP3K7, TAB2.
- PDPK1 is acted on by [catalysis] RIPK2.
- PDPK1 is acted on by [expression control] SRF.
- PDPK1 is functionally linked, without direction, to [same complex, shared input] BCL10, CARD11, GRB14, HRAS, INS, INSR, KRAS, MALT1, NRAS, PKN1, RHOA, RHOB, RHOC, TRAF6.
- PDPK1 is functionally linked, without direction, to [same complex] HSP90AA1, SRC.
- PDPK1 is functionally linked, without direction, to [same reaction] FLNA, GRB10.